MNXR201556: reaction in the MetaNetX namespace

Reaction: [3Fe-4S](1+)-[protein] + Fe(2+)-[Dph3] = [3Fe-4S](0)-[protein] + Fe(3+)-[Dph3]
Not balanced or not checked.

The same reaction in each source database:
- Rhea 71235: [3Fe-4S](1+)-[protein] + Fe(2+)-[Dph3] = [3Fe-4S](0)-[protein] + Fe(3+)-[Dph3]
